Relations of Homo sapiens sphinganine(1+) in Recon X, through Pathway Commons
The pairs below are inferred automatically from reactions and complexes. Any citations are for those, not for the pair itself.

sphinganine(1+) is produced from 3-dehydrosphinganinium(1+); sphinganine 1-phosphate(1-) [PMID 7575445, 12815058].
sphinganine(1+) is used to produce N-acylsphinganine; coenzyme A(4-); sphinganine 1-phosphate(1-) [PMID 10751414].